Kinetic measurements of one enzymatic reaction
Lactobacillus plantarum: Oxidoreductases (EC 1). Source: Malolactic enzyme of Lactobacillus plantarum. Purification, properties, and distribution among bacteria (PMID 6833282).
  forward direction; cofactor Mn2+, NAD+; rate law Michaelis-Menten; pH 6, 37 °C; concentration(NAD+) 0.00185 M, concentration(Mn2+) 0.00074 M, Km(L-Malate) 0.0095 M
  forward direction; cofactor NAD+, Mn2+; rate law Michaelis-Menten; pH 6, 37 °C; concentration(Mn2+) 0.00074 M, Km(NAD+) 5.9e-05 M, concentration(L-Malate) 0.03703 M
  forward direction; cofactor NAD+, Mn2+; rate law Michaelis-Menten; pH 6, 37 °C; Km(Mn2+) 1.2e-05 M, concentration(NAD+) 0.00185 M, concentration(L-Malate) 0.03703 M
Oenococcus oeni: malolactic enzyme (EC 4.1.1.101), mleA (Q48796). Source: Purification and properties of a malolactic enzyme from Leuconostoc oenos ATCC 23278 (PMID 2097345).
  forward direction; cofactor NAD+, Mn2+; rate law Michaelis-Menten; pH 6, 37 °C; concentration(Mn2+) 6e-05 M, concentration(NAD+) 0.0004 M, Km(L-Malate) 0.017 M
  forward direction; cofactor Mn2+, NAD+; rate law Michaelis-Menten; pH 6, 37 °C; concentration(Mn2+) 6e-05 M, Km(NAD+) 4.4e-05 M, concentration(L-Malate) 0.0024 M
  forward direction; cofactor NAD+, Mn2+; rate law Michaelis-Menten; pH 6, 37 °C; concentration(NAD+) 0.0004 M, concentration(Mn2+) 0 to 6e-05 M, Km(Mn2+) 1.7e-05 M, concentration(L-Malate) 0.0024 M
  forward direction; inhibited by Ethanol; cofactor Mn2+, NAD+; rate law Noncompetitive inhibition; pH 6, 37 °C; concentration(L-Malate) 0.0024 M, concentration(Mn2+) 6e-05 M, Ki(Ethanol) 0.02 M, concentration(NAD+) 0.0004 M
  forward direction; cofactor NAD+, Mn2+; rate law Noncompetitive inhibition; pH 6, 37 °C; Ki(L-Lactate) 0.016 M, concentration(Mn2+) 6e-05 M, concentration(L-Malate) 0.0024 M, concentration(NAD+) 0.0004 M
  forward direction; inhibited by Succinate; cofactor Mn2+, NAD+; rate law Competitive inhibition; pH 6, 37 °C; concentration(L-Malate) 0.0024 M, concentration(NAD+) 0.0004 M, Ki(Succinate) 0.08 M, concentration(Mn2+) 6e-05 M
  forward direction; inhibited by Citrate; cofactor NAD+, Mn2+; rate law Competitive inhibition; pH 6, 37 °C; concentration(Mn2+) 6e-05 M, concentration(NAD+) 0.0004 M, concentration(L-Malate) 0.0024 M, Ki(Citrate) 0.0006 M
  forward direction; inhibited by D-Tartrate; cofactor NAD+, Mn2+; rate law Competitive inhibition; pH 6, 37 °C; concentration(NAD+) 0.0004 M, concentration(Mn2+) 6e-05 M, Ki(D-Tartrate) 0.021 M, concentration(L-Malate) 0.0024 M

Reaction: L-Malate <-> CO2 + L-Lactate (SABIO-RK)